slc22a7a (ZFIN:ZDB-GENE-050506-52)
Organism: Danio rerio
Type: Gene Ontology causal activity model

Annotated activities:
- slc22a7a acts causally upstream of or within monoatomic anion transmembrane transport [PMID 29030288]
Other statements:
- slc22a7a (located in plasma membrane) [PMID 29030288]